Curated chemical-gene interactions, Comparative Toxicogenomics Database
Organism: Canis lupus familiaris

The compound results in increased activity of protein:
- CASP3 (PMID 20570632)

Interactions in context:
- the compound binds to and results in decreased activity of KCNH2 protein (PMID 12388285)

Effects on cell and tissue processes:
- the compound inhibits the reaction [Calcimycin results in increased histamine secretion mediated by immunoglobulin], in Skin, Mast Cells (PMID 9055977)
- the compound results in increased histamine secretion mediated by immunoglobulin, in Skin, Mast Cells (PMID 9055977)
- the compound results in decreased regulation of heart rate, in Heart Atria (PMID 16314854)
- the compound results in decreased regulation of heart rate, in Heart Ventricles (PMID 16314854)

Compound: Terfenadine (MeSH D016593)
